Enzyme Inhibitors (part 6 of 9)
Homo sapiens, Comparative Toxicogenomics Database, MeSH D004791

- [Enzyme Inhibitors results in decreased activity of OGA protein] which results in increased O-linked glycosylation of PDCD11 protein (PMID 23301498)
- [Enzyme Inhibitors results in decreased activity of OGA protein] which results in increased O-linked glycosylation of PDCD4 protein (PMID 23301498)
- [Enzyme Inhibitors results in decreased activity of OGA protein] which results in increased O-linked glycosylation of PDCD6IP protein (PMID 23301498)
- [Enzyme Inhibitors results in decreased activity of OGA protein] which results in increased O-linked glycosylation of PDE12 protein (PMID 23301498)
- [Enzyme Inhibitors results in decreased activity of OGA protein] which results in increased O-linked glycosylation of PDE4DIP protein (PMID 23301498)
- [Enzyme Inhibitors results in decreased activity of OGA protein] which results in increased O-linked glycosylation of PDIA3 protein (PMID 23301498)
- [Enzyme Inhibitors results in decreased activity of OGA protein] which results in increased O-linked glycosylation of PDIA6 protein (PMID 23301498)
- [Enzyme Inhibitors results in decreased activity of OGA protein] which results in increased O-linked glycosylation of PDLIM1 protein (PMID 23301498)
- [Enzyme Inhibitors results in decreased activity of OGA protein] which results in increased O-linked glycosylation of PDLIM3 protein (PMID 23301498)
- [Enzyme Inhibitors results in decreased activity of OGA protein] which results in increased O-linked glycosylation of PDLIM5 protein (PMID 23301498)
- [Enzyme Inhibitors results in decreased activity of OGA protein] which results in increased O-linked glycosylation of PDRG1 protein (PMID 23301498)
- [Enzyme Inhibitors results in decreased activity of OGA protein] which results in increased O-linked glycosylation of PDS5A protein (PMID 23301498)
- [Enzyme Inhibitors results in decreased activity of OGA protein] which results in increased O-linked glycosylation of PDXK protein (PMID 23301498)
- [Enzyme Inhibitors results in decreased activity of OGA protein] which results in increased O-linked glycosylation of PEBP1 protein (PMID 23301498)
- [Enzyme Inhibitors results in decreased activity of OGA protein] which results in increased O-linked glycosylation of PEF1 protein (PMID 23301498)
- [Enzyme Inhibitors results in decreased activity of OGA protein] which results in increased O-linked glycosylation of PEPD protein (PMID 23301498)
- [Enzyme Inhibitors results in decreased activity of OGA protein] which results in increased O-linked glycosylation of PES1 protein (PMID 23301498)
- [Enzyme Inhibitors results in decreased activity of OGA protein] which results in increased O-linked glycosylation of PFAS protein (PMID 23301498)
- [Enzyme Inhibitors results in decreased activity of OGA protein] which results in increased O-linked glycosylation of PFDN4 protein (PMID 23301498)
- [Enzyme Inhibitors results in decreased activity of OGA protein] which results in increased O-linked glycosylation of PFN1 protein (PMID 23301498)
- [Enzyme Inhibitors results in decreased activity of OGA protein] which results in increased O-linked glycosylation of PFN2 protein (PMID 23301498)
- [Enzyme Inhibitors results in decreased activity of OGA protein] which results in increased O-linked glycosylation of PGAM1 protein (PMID 23301498)
- [Enzyme Inhibitors results in decreased activity of OGA protein] which results in increased O-linked glycosylation of PGAM5 protein (PMID 23301498)
- [Enzyme Inhibitors results in decreased activity of OGA protein] which results in increased O-linked glycosylation of PGK1 protein (PMID 23301498)
- [Enzyme Inhibitors results in decreased activity of OGA protein] which results in increased O-linked glycosylation of PGLS protein (PMID 23301498)
- [Enzyme Inhibitors results in decreased activity of OGA protein] which results in increased O-linked glycosylation of PGM3 protein (PMID 23301498)
- [Enzyme Inhibitors results in decreased activity of OGA protein] which results in increased O-linked glycosylation of PGP protein (PMID 23301498)
- [Enzyme Inhibitors results in decreased activity of OGA protein] which results in increased O-linked glycosylation of PGRMC1 protein (PMID 23301498)
- [Enzyme Inhibitors results in decreased activity of OGA protein] which results in increased O-linked glycosylation of PGRMC2 protein (PMID 23301498)
- [Enzyme Inhibitors results in decreased activity of OGA protein] which results in increased O-linked glycosylation of PHACTR4 protein (PMID 23301498)
- [Enzyme Inhibitors results in decreased activity of OGA protein] which results in increased O-linked glycosylation of PHAX protein (PMID 23301498)
- [Enzyme Inhibitors results in decreased activity of OGA protein] which results in increased O-linked glycosylation of PHC1 protein (PMID 23301498)
- [Enzyme Inhibitors results in decreased activity of OGA protein] which results in increased O-linked glycosylation of PHC3 protein (PMID 23301498)
- [Enzyme Inhibitors results in decreased activity of OGA protein] which results in increased O-linked glycosylation of PHF10 protein (PMID 23301498)
- [Enzyme Inhibitors results in decreased activity of OGA protein] which results in increased O-linked glycosylation of PHF3 protein (PMID 23301498)
- [Enzyme Inhibitors results in decreased activity of OGA protein] which results in increased O-linked glycosylation of PHF5A protein (PMID 23301498)
- [Enzyme Inhibitors results in decreased activity of OGA protein] which results in increased O-linked glycosylation of PHF6 protein (PMID 23301498)
- [Enzyme Inhibitors results in decreased activity of OGA protein] which results in increased O-linked glycosylation of PHGDH protein (PMID 23301498)
- [Enzyme Inhibitors results in decreased activity of OGA protein] which results in increased O-linked glycosylation of PHRF1 protein (PMID 23301498)
- [Enzyme Inhibitors results in decreased activity of OGA protein] which results in increased O-linked glycosylation of PI4KB protein (PMID 23301498)
- [Enzyme Inhibitors results in decreased activity of OGA protein] which results in increased O-linked glycosylation of PIAS2 protein (PMID 23301498)
- [Enzyme Inhibitors results in decreased activity of OGA protein] which results in increased O-linked glycosylation of PICALM protein (PMID 23301498)
- [Enzyme Inhibitors results in decreased activity of OGA protein] which results in increased O-linked glycosylation of PINX1 protein (PMID 23301498)
- [Enzyme Inhibitors results in decreased activity of OGA protein] which results in increased O-linked glycosylation of PITHD1 protein (PMID 23301498)
- [Enzyme Inhibitors results in decreased activity of OGA protein] which results in increased O-linked glycosylation of PITPNB protein (PMID 23301498)
- [Enzyme Inhibitors results in decreased activity of OGA protein] which results in increased O-linked glycosylation of PKM protein (PMID 23301498)
- [Enzyme Inhibitors results in decreased activity of OGA protein] which results in increased O-linked glycosylation of PLAAT3 protein (PMID 23301498)
- [Enzyme Inhibitors results in decreased activity of OGA protein] which results in increased O-linked glycosylation of PLCB3 protein (PMID 23301498)
- [Enzyme Inhibitors results in decreased activity of OGA protein] which results in increased O-linked glycosylation of PLIN3 protein (PMID 23301498)
- [Enzyme Inhibitors results in decreased activity of OGA protein] which results in increased O-linked glycosylation of PLPBP protein (PMID 23301498)
- [Enzyme Inhibitors results in decreased activity of OGA protein] which results in increased O-linked glycosylation of PLS3 protein (PMID 23301498)
- [Enzyme Inhibitors results in decreased activity of OGA protein] which results in increased O-linked glycosylation of PM20D2 protein (PMID 23301498)
- [Enzyme Inhibitors results in decreased activity of OGA protein] which results in increased O-linked glycosylation of PML protein (PMID 23301498)
- [Enzyme Inhibitors results in decreased activity of OGA protein] which results in increased O-linked glycosylation of PMM2 protein (PMID 23301498)
- [Enzyme Inhibitors results in decreased activity of OGA protein] which results in increased O-linked glycosylation of PMPCB protein (PMID 23301498)
- [Enzyme Inhibitors results in decreased activity of OGA protein] which results in increased O-linked glycosylation of PNN protein (PMID 23301498)
- [Enzyme Inhibitors results in decreased activity of OGA protein] which results in increased O-linked glycosylation of PNPO protein (PMID 23301498)
- [Enzyme Inhibitors results in decreased activity of OGA protein] which results in increased O-linked glycosylation of POFUT1 protein (PMID 23301498)
- [Enzyme Inhibitors results in decreased activity of OGA protein] which results in increased O-linked glycosylation of POGZ protein (PMID 23301498)
- [Enzyme Inhibitors results in decreased activity of OGA protein] which results in increased O-linked glycosylation of POLA2 protein (PMID 23301498)
- [Enzyme Inhibitors results in decreased activity of OGA protein] which results in increased O-linked glycosylation of POLD1 protein (PMID 23301498)
- [Enzyme Inhibitors results in decreased activity of OGA protein] which results in increased O-linked glycosylation of POLDIP2 protein (PMID 23301498)
- [Enzyme Inhibitors results in decreased activity of OGA protein] which results in increased O-linked glycosylation of POLE4 protein (PMID 23301498)
- [Enzyme Inhibitors results in decreased activity of OGA protein] which results in increased O-linked glycosylation of POLR1E protein (PMID 23301498)
- [Enzyme Inhibitors results in decreased activity of OGA protein] which results in increased O-linked glycosylation of POLR1G protein (PMID 23301498)
- [Enzyme Inhibitors results in decreased activity of OGA protein] which results in increased O-linked glycosylation of POLR2M protein (PMID 23301498)
- [Enzyme Inhibitors results in decreased activity of OGA protein] which results in increased O-linked glycosylation of POLRMT protein (PMID 23301498)
- [Enzyme Inhibitors results in decreased activity of OGA protein] which results in increased O-linked glycosylation of POM121C protein (PMID 23301498)
- [Enzyme Inhibitors results in decreased activity of OGA protein] which results in increased O-linked glycosylation of POM121 protein (PMID 23301498)
- [Enzyme Inhibitors results in decreased activity of OGA protein] which results in increased O-linked glycosylation of POP1 protein (PMID 23301498)
- [Enzyme Inhibitors results in decreased activity of OGA protein] which results in increased O-linked glycosylation of POU2F1 protein (PMID 23301498)
- [Enzyme Inhibitors results in decreased activity of OGA protein] which results in increased O-linked glycosylation of POU3F3 protein (PMID 23301498)
- [Enzyme Inhibitors results in decreased activity of OGA protein] which results in increased O-linked glycosylation of PPA1 protein (PMID 23301498)
- [Enzyme Inhibitors results in decreased activity of OGA protein] which results in increased O-linked glycosylation of PPA2 protein (PMID 23301498)
- [Enzyme Inhibitors results in decreased activity of OGA protein] which results in increased O-linked glycosylation of PPAN protein (PMID 23301498)
- [Enzyme Inhibitors results in decreased activity of OGA protein] which results in increased O-linked glycosylation of PPAT protein (PMID 23301498)
- [Enzyme Inhibitors results in decreased activity of OGA protein] which results in increased O-linked glycosylation of PPIA protein (PMID 23301498)
- [Enzyme Inhibitors results in decreased activity of OGA protein] which results in increased O-linked glycosylation of PPIB protein (PMID 23301498)
- [Enzyme Inhibitors results in decreased activity of OGA protein] which results in increased O-linked glycosylation of PPIG protein (PMID 23301498)
- [Enzyme Inhibitors results in decreased activity of OGA protein] which results in increased O-linked glycosylation of PPIL4 protein (PMID 23301498)
- [Enzyme Inhibitors results in decreased activity of OGA protein] which results in increased O-linked glycosylation of PPM1E protein (PMID 23301498)
- [Enzyme Inhibitors results in decreased activity of OGA protein] which results in increased O-linked glycosylation of PPM1G protein (PMID 23301498)
- [Enzyme Inhibitors results in decreased activity of OGA protein] which results in increased O-linked glycosylation of PPM1H protein (PMID 23301498)
- [Enzyme Inhibitors results in decreased activity of OGA protein] which results in increased O-linked glycosylation of PPME1 protein (PMID 23301498)
- [Enzyme Inhibitors results in decreased activity of OGA protein] which results in increased O-linked glycosylation of PPP1CB protein (PMID 23301498)
- [Enzyme Inhibitors results in decreased activity of OGA protein] which results in increased O-linked glycosylation of PPP1R10 protein (PMID 23301498)
- [Enzyme Inhibitors results in decreased activity of OGA protein] which results in increased O-linked glycosylation of PPP1R12A protein (PMID 23301498)
- [Enzyme Inhibitors results in decreased activity of OGA protein] which results in increased O-linked glycosylation of PPP2R1A protein (PMID 23301498)
- [Enzyme Inhibitors results in decreased activity of OGA protein] which results in increased O-linked glycosylation of PPP2R2A protein (PMID 23301498)
- [Enzyme Inhibitors results in decreased activity of OGA protein] which results in increased O-linked glycosylation of PPP2R5C protein (PMID 23301498)
- [Enzyme Inhibitors results in decreased activity of OGA protein] which results in increased O-linked glycosylation of PPP2R5D protein (PMID 23301498)
- [Enzyme Inhibitors results in decreased activity of OGA protein] which results in increased O-linked glycosylation of PPP4R2 protein (PMID 23301498)
- [Enzyme Inhibitors results in decreased activity of OGA protein] which results in increased O-linked glycosylation of PPP5C protein (PMID 23301498)
- [Enzyme Inhibitors results in decreased activity of OGA protein] which results in increased O-linked glycosylation of PPP6R2 protein (PMID 23301498)
- [Enzyme Inhibitors results in decreased activity of OGA protein] which results in increased O-linked glycosylation of PPP6R3 protein (PMID 23301498)
- [Enzyme Inhibitors results in decreased activity of OGA protein] which results in increased O-linked glycosylation of PQBP1 protein (PMID 23301498)
- [Enzyme Inhibitors results in decreased activity of OGA protein] which results in increased O-linked glycosylation of PRC1 protein (PMID 23301498)
- [Enzyme Inhibitors results in decreased activity of OGA protein] which results in increased O-linked glycosylation of PRDX1 protein (PMID 23301498)
- [Enzyme Inhibitors results in decreased activity of OGA protein] which results in increased O-linked glycosylation of PRDX2 protein (PMID 23301498)
- [Enzyme Inhibitors results in decreased activity of OGA protein] which results in increased O-linked glycosylation of PRDX3 protein (PMID 23301498)
- [Enzyme Inhibitors results in decreased activity of OGA protein] which results in increased O-linked glycosylation of PRDX4 protein (PMID 23301498)
- [Enzyme Inhibitors results in decreased activity of OGA protein] which results in increased O-linked glycosylation of PRDX6 protein (PMID 23301498)
- [Enzyme Inhibitors results in decreased activity of OGA protein] which results in increased O-linked glycosylation of PREP protein (PMID 23301498)
- [Enzyme Inhibitors results in decreased activity of OGA protein] which results in increased O-linked glycosylation of PRKAA1 protein (PMID 23301498)
- [Enzyme Inhibitors results in decreased activity of OGA protein] which results in increased O-linked glycosylation of PRKAR2A protein (PMID 23301498)
- [Enzyme Inhibitors results in decreased activity of OGA protein] which results in increased O-linked glycosylation of PRKCSH protein (PMID 23301498)
- [Enzyme Inhibitors results in decreased activity of OGA protein] which results in increased O-linked glycosylation of PRKDC protein (PMID 23301498)
- [Enzyme Inhibitors results in decreased activity of OGA protein] which results in increased O-linked glycosylation of PRKRA protein (PMID 23301498)
- [Enzyme Inhibitors results in decreased activity of OGA protein] which results in increased O-linked glycosylation of PRMT1 protein (PMID 23301498)
- [Enzyme Inhibitors results in decreased activity of OGA protein] which results in increased O-linked glycosylation of PRMT3 protein (PMID 23301498)
- [Enzyme Inhibitors results in decreased activity of OGA protein] which results in increased O-linked glycosylation of PRMT5 protein (PMID 23301498)
- [Enzyme Inhibitors results in decreased activity of OGA protein] which results in increased O-linked glycosylation of PROSER1 protein (PMID 23301498)
- [Enzyme Inhibitors results in decreased activity of OGA protein] which results in increased O-linked glycosylation of PRPF19 protein (PMID 23301498)
- [Enzyme Inhibitors results in decreased activity of OGA protein] which results in increased O-linked glycosylation of PRPF38B protein (PMID 23301498)
- [Enzyme Inhibitors results in decreased activity of OGA protein] which results in increased O-linked glycosylation of PRPF40A protein (PMID 23301498)
- [Enzyme Inhibitors results in decreased activity of OGA protein] which results in increased O-linked glycosylation of PRPS1 protein (PMID 23301498)
- [Enzyme Inhibitors results in decreased activity of OGA protein] which results in increased O-linked glycosylation of PRPSAP2 protein (PMID 23301498)
- [Enzyme Inhibitors results in decreased activity of OGA protein] which results in increased O-linked glycosylation of PRR5-ARHGAP8 protein (PMID 23301498)
- [Enzyme Inhibitors results in decreased activity of OGA protein] which results in increased O-linked glycosylation of PRRC1 protein (PMID 23301498)
- [Enzyme Inhibitors results in decreased activity of OGA protein] which results in increased O-linked glycosylation of PRRC2A protein (PMID 23301498)
- [Enzyme Inhibitors results in decreased activity of OGA protein] which results in increased O-linked glycosylation of PRRC2B protein (PMID 23301498)
- [Enzyme Inhibitors results in decreased activity of OGA protein] which results in increased O-linked glycosylation of PSAP protein (PMID 23301498)
- [Enzyme Inhibitors results in decreased activity of OGA protein] which results in increased O-linked glycosylation of PSIP1 protein (PMID 23301498)
- [Enzyme Inhibitors results in decreased activity of OGA protein] which results in increased O-linked glycosylation of PSMD10 protein (PMID 23301498)
- [Enzyme Inhibitors results in decreased activity of OGA protein] which results in increased O-linked glycosylation of PSMD13 protein (PMID 23301498)
- [Enzyme Inhibitors results in decreased activity of OGA protein] which results in increased O-linked glycosylation of PSMD1 protein (PMID 23301498)
- [Enzyme Inhibitors results in decreased activity of OGA protein] which results in increased O-linked glycosylation of PSMD2 protein (PMID 23301498)
- [Enzyme Inhibitors results in decreased activity of OGA protein] which results in increased O-linked glycosylation of PSMD4 protein (PMID 23301498)
- [Enzyme Inhibitors results in decreased activity of OGA protein] which results in increased O-linked glycosylation of PSMD9 protein (PMID 23301498)
- [Enzyme Inhibitors results in decreased activity of OGA protein] which results in increased O-linked glycosylation of PSME1 protein (PMID 23301498)
- [Enzyme Inhibitors results in decreased activity of OGA protein] which results in increased O-linked glycosylation of PSME2 protein (PMID 23301498)
- [Enzyme Inhibitors results in decreased activity of OGA protein] which results in increased O-linked glycosylation of PSME3IP1 protein (PMID 23301498)
- [Enzyme Inhibitors results in decreased activity of OGA protein] which results in increased O-linked glycosylation of PSME3 protein (PMID 23301498)
- [Enzyme Inhibitors results in decreased activity of OGA protein] which results in increased O-linked glycosylation of PSMG1 protein (PMID 23301498)
- [Enzyme Inhibitors results in decreased activity of OGA protein] which results in increased O-linked glycosylation of PTBP1 protein (PMID 23301498)
- [Enzyme Inhibitors results in decreased activity of OGA protein] which results in increased O-linked glycosylation of PTGES3 protein (PMID 23301498)
- [Enzyme Inhibitors results in decreased activity of OGA protein] which results in increased O-linked glycosylation of PTGR2 protein (PMID 23301498)
- [Enzyme Inhibitors results in decreased activity of OGA protein] which results in increased O-linked glycosylation of PTPN11 protein (PMID 23301498)
- [Enzyme Inhibitors results in decreased activity of OGA protein] which results in increased O-linked glycosylation of PTPN12 protein (PMID 23301498)
- [Enzyme Inhibitors results in decreased activity of OGA protein] which results in increased O-linked glycosylation of PTPN23 protein (PMID 23301498)
- [Enzyme Inhibitors results in decreased activity of OGA protein] which results in increased O-linked glycosylation of PUF60 protein (PMID 23301498)
- [Enzyme Inhibitors results in decreased activity of OGA protein] which results in increased O-linked glycosylation of PUM1 protein (PMID 23301498)
- [Enzyme Inhibitors results in decreased activity of OGA protein] which results in increased O-linked glycosylation of PURA protein (PMID 23301498)
- [Enzyme Inhibitors results in decreased activity of OGA protein] which results in increased O-linked glycosylation of PUS1 protein (PMID 23301498)
- [Enzyme Inhibitors results in decreased activity of OGA protein] which results in increased O-linked glycosylation of PUS7 protein (PMID 23301498)
- [Enzyme Inhibitors results in decreased activity of OGA protein] which results in increased O-linked glycosylation of PXN protein (PMID 23301498)
- [Enzyme Inhibitors results in decreased activity of OGA protein] which results in increased O-linked glycosylation of PYGB protein (PMID 23301498)
- [Enzyme Inhibitors results in decreased activity of OGA protein] which results in increased O-linked glycosylation of QARS1 protein (PMID 23301498)
- [Enzyme Inhibitors results in decreased activity of OGA protein] which results in increased O-linked glycosylation of QKI protein (PMID 23301498)
- [Enzyme Inhibitors results in decreased activity of OGA protein] which results in increased O-linked glycosylation of QRICH1 protein (PMID 23301498)
- [Enzyme Inhibitors results in decreased activity of OGA protein] which results in increased O-linked glycosylation of QSER1 protein (PMID 23301498)
- [Enzyme Inhibitors results in decreased activity of OGA protein] which results in increased O-linked glycosylation of QTRT2 protein (PMID 23301498)
- [Enzyme Inhibitors results in decreased activity of OGA protein] which results in increased O-linked glycosylation of R3HCC1L protein (PMID 23301498)
- [Enzyme Inhibitors results in decreased activity of OGA protein] which results in increased O-linked glycosylation of R3HDM1 protein (PMID 23301498)
- [Enzyme Inhibitors results in decreased activity of OGA protein] which results in increased O-linked glycosylation of R3HDM2 protein (PMID 23301498)
- [Enzyme Inhibitors results in decreased activity of OGA protein] which results in increased O-linked glycosylation of RAB11FIP1 protein (PMID 23301498)
- [Enzyme Inhibitors results in decreased activity of OGA protein] which results in increased O-linked glycosylation of RAB14 protein (PMID 23301498)
- [Enzyme Inhibitors results in decreased activity of OGA protein] which results in increased O-linked glycosylation of RAB21 protein (PMID 23301498)
- [Enzyme Inhibitors results in decreased activity of OGA protein] which results in increased O-linked glycosylation of RAB5A protein (PMID 23301498)
- [Enzyme Inhibitors results in decreased activity of OGA protein] which results in increased O-linked glycosylation of RAB5C protein (PMID 23301498)
- [Enzyme Inhibitors results in decreased activity of OGA protein] which results in increased O-linked glycosylation of RABEP1 protein (PMID 23301498)
- [Enzyme Inhibitors results in decreased activity of OGA protein] which results in increased O-linked glycosylation of RABEP2 protein (PMID 23301498)
- [Enzyme Inhibitors results in decreased activity of OGA protein] which results in increased O-linked glycosylation of RABEPK protein (PMID 23301498)
- [Enzyme Inhibitors results in decreased activity of OGA protein] which results in increased O-linked glycosylation of RABL6 protein (PMID 23301498)
- [Enzyme Inhibitors results in decreased activity of OGA protein] which results in increased O-linked glycosylation of RAC1 protein (PMID 23301498)
- [Enzyme Inhibitors results in decreased activity of OGA protein] which results in increased O-linked glycosylation of RAC3 protein (PMID 23301498)
- [Enzyme Inhibitors results in decreased activity of OGA protein] which results in increased O-linked glycosylation of RACK1 protein (PMID 23301498)
- [Enzyme Inhibitors results in decreased activity of OGA protein] which results in increased O-linked glycosylation of RAD23B protein (PMID 23301498)
- [Enzyme Inhibitors results in decreased activity of OGA protein] which results in increased O-linked glycosylation of RAD54L2 protein (PMID 23301498)
- [Enzyme Inhibitors results in decreased activity of OGA protein] which results in increased O-linked glycosylation of RAE1 protein (PMID 23301498)
- [Enzyme Inhibitors results in decreased activity of OGA protein] which results in increased O-linked glycosylation of RAI1 protein (PMID 23301498)
- [Enzyme Inhibitors results in decreased activity of OGA protein] which results in increased O-linked glycosylation of RANBP1 protein (PMID 23301498)
- [Enzyme Inhibitors results in decreased activity of OGA protein] which results in increased O-linked glycosylation of RANBP2 protein (PMID 23301498)
- [Enzyme Inhibitors results in decreased activity of OGA protein] which results in increased O-linked glycosylation of RANBP3 protein (PMID 23301498)
- [Enzyme Inhibitors results in decreased activity of OGA protein] which results in increased O-linked glycosylation of RANBP9 protein (PMID 23301498)
- [Enzyme Inhibitors results in decreased activity of OGA protein] which results in increased O-linked glycosylation of RAN protein (PMID 23301498)
- [Enzyme Inhibitors results in decreased activity of OGA protein] which results in increased O-linked glycosylation of RAP1A protein (PMID 23301498)
- [Enzyme Inhibitors results in decreased activity of OGA protein] which results in increased O-linked glycosylation of RAP1GDS1 protein (PMID 23301498)
- [Enzyme Inhibitors results in decreased activity of OGA protein] which results in increased O-linked glycosylation of RARS1 protein (PMID 23301498)
- [Enzyme Inhibitors results in decreased activity of OGA protein] which results in increased O-linked glycosylation of RAVER1 protein (PMID 23301498)
- [Enzyme Inhibitors results in decreased activity of OGA protein] which results in increased O-linked glycosylation of RAVER2 protein (PMID 23301498)
- [Enzyme Inhibitors results in decreased activity of OGA protein] which results in increased O-linked glycosylation of RBBP6 protein (PMID 23301498)
- [Enzyme Inhibitors results in decreased activity of OGA protein] which results in increased O-linked glycosylation of RBBP7 protein (PMID 23301498)
- [Enzyme Inhibitors results in decreased activity of OGA protein] which results in increased O-linked glycosylation of RBFA protein (PMID 23301498)
- [Enzyme Inhibitors results in decreased activity of OGA protein] which results in increased O-linked glycosylation of RBFOX1 protein (PMID 23301498)
- [Enzyme Inhibitors results in decreased activity of OGA protein] which results in increased O-linked glycosylation of RBM12B protein (PMID 23301498)
- [Enzyme Inhibitors results in decreased activity of OGA protein] which results in increased O-linked glycosylation of RBM12 protein (PMID 23301498)
- [Enzyme Inhibitors results in decreased activity of OGA protein] which results in increased O-linked glycosylation of RBM14 protein (PMID 23301498)
- [Enzyme Inhibitors results in decreased activity of OGA protein] which results in increased O-linked glycosylation of RBM15 protein (PMID 23301498)
- [Enzyme Inhibitors results in decreased activity of OGA protein] which results in increased O-linked glycosylation of RBM17 protein (PMID 23301498)
